# Myasthenia gravis
KEGG disease H01594
Category: Immune system disease; Nervous system disease

Myasthenia gravis (MG) is an autoimmune disorder characterized by a defective transmission of nerve impulses to muscles leading to muscle weakness and fatigability. Some, but not all, muscles are affected and not necessarily symmetrically. Increased weakness with continued muscle activity represents a diagnostic clue for MG, but these clinical features can vary. MG is B-cell mediated, and is associated with antibodies directed against the acetylcholine receptor (AChR), muscle-specific kinase (MUSK), lipoprotein-related protein 4 (LRP4), or agrin in the postsynaptic membrane at the neuromuscular junction. Patients should be classified into subgroups to help with therapeutic decisions and prognosis. Subgroups based on serum antibodies and clinical features include early-onset, late-onset, thymoma, MUSK, LRP4, antibody-negative, and ocular forms of myasthenia gravis. Agrin-associated MG might emerge as a new entity. The prognosis is good with optimum symptomatic, immunosuppressive, and supportive treatment. The evolution of MG is unpredictable, but it is generally characterized by the occurrence of relapses, sometimes subsequent to remissions and a worsening trend. For 85% of MG patients, the maximum severity is reached within less than 3 years.

[Drugs]
- Eculizumab (AChR antibody positive)
- Zilucoplan sodium (antiacetylcholine receptor antibody positive)
- Efgartigimod alfa (AChR antibody positive)
- Efgartigimod alfa and hyaluronidase (AChR antibody positive)
- Rozanolixizumab (anti-acetylcholine receptor or anti-muscle specific tyrosine kinase antibody positive)
- Nipocalimab (anti-muscle-specific tyrosine kinase antibody positive)
- Pyridostigmine bromide
- Edrophonium chloride (emergency treatment)

[Classification]
- Human diseases in ICD-11 classification > 08 Diseases of the nervous system > Diseases of neuromuscular junction or muscle > Myasthenia gravis or certain specified neuromuscular junction disorders > 8C60  Myasthenia gravis

[Comment]
- Autoantigen:
- CHRNA1 [HSA:1134] [KO:K04803]
- MUSK [HSA:4593] [KO:K05129]
- LRP4 [HSA:4038] [KO:K20051]

[Cross-references]
- ICD-11: 8C60
- MeSH: D009157

[References]
- Berrih-Aknin S et al. Diagnostic and clinical classification of autoimmune myasthenia gravis. J Autoimmun 48-49:143-8 (2014) doi:10.1016/j.jaut.2014.01.003
- Gilhus NE and Verschuuren JJ. Myasthenia gravis: subgroup classification and therapeutic strategies. Lancet Neurol 14:1023-36 (2015) doi:10.1016/S1474-4422(15)00145-3
- Dalakas MC. Future perspectives in target-specific immunotherapies of myasthenia gravis. Ther Adv Neurol Disord 8:316-27 (2015) doi:10.1177/1756285615605700
- Gilhus NE et al. Myasthenia gravis - autoantibody characteristics and their implications for therapy. Nat Rev Neurol 12:259-68 (2016) doi:10.1038/nrneurol.2016.44
- Gold R et al. Progress in the treatment of myasthenia gravis. Ther Adv Neurol Disord 1:36-51 (2008) doi:10.1177/1756285608093888
- Lindstrom J and Luo J. Myasthenogenicity of the main immunogenic region. Ann N Y Acad Sci 1274:9-13 (2012) PMID:23252892 [autoantigen]
- Hoch W et al. Auto-antibodies to the receptor tyrosine kinase MuSK in patients with myasthenia gravis without acetylcholine receptor antibodies. Nat Med 7:365-8 (2001) PMID:11231638 [autoantigen]
- Higuchi O et al. Autoantibodies to low-density lipoprotein receptor-related protein 4 in myasthenia gravis. Ann Neurol 69:418-22 (2011) PMID:21387385 [autoantigen]
